Clspn: innate immunity interactions
Curated in InnateDB. Organism: Mus musculus.

Clspn interacts with Chek1 (physical association). anti tag coimmunoprecipitation, epithelial cell, embryonic kidney cell line, PMID 24356582
Clspn interacts with Irf8 (physical association; Clspn dna). chromatin immunoprecipitation array, macrophage, ascites, PMID 21731497